RHEA:69991: 3-dehydro-6-deoxoteasterone + NADP(+) = (22R,23R)-22,23-dihydroxycampest-4-en-3-one + NADPH + H(+)

Left side:
- 3-dehydro-6-deoxoteasterone: CHEBI:20710; formula C28H48O3, charge 0; SMILES CC(C)[C@H](C)[C@@H](O)[C@H](O)[C@@H](C)[C@H]1CC[C@H]2[C@@H]3CC[C@H]4CC(=O)CC[C@]4(C)[C@H]3CC[C@]12C
- NADP(+) [NADP(3−)]: CHEBI:58349; formula C21H25N7O17P3, charge -3; SMILES NC(=O)c1ccc[n+]([C@@H]2O[C@H](COP(=O)([O-])OP(=O)([O-])OC[C@H]3O[C@@H](n4cnc5c(N)ncnc54)[C@H](OP(=O)([O-])[O-])[C@@H]3O)[C@@H](O)[C@H]2O)c1
Right side:
- (22R,23R)-22,23-dihydroxycampest-4-en-3-one: CHEBI:80402; formula C28H46O3, charge 0; SMILES CC(C)[C@H](C)[C@@H](O)[C@H](O)[C@@H](C)[C@H]1CC[C@H]2[C@@H]3CCC4=CC(=O)CC[C@]4(C)[C@H]3CC[C@]12C
- NADPH [NADPH(4−)]: CHEBI:57783; formula C21H26N7O17P3, charge -4; SMILES NC(=O)C1=CN([C@@H]2O[C@H](COP(=O)([O-])OP(=O)([O-])OC[C@H]3O[C@@H](n4cnc5c(N)ncnc54)[C@H](OP(=O)([O-])[O-])[C@@H]3O)[C@@H](O)[C@H]2O)C=CC1
- H(+) [hydron]: CHEBI:15378; formula H, charge 1; SMILES [H+]
Reaction SMILES (left to right): [H][C@@]12CC[C@]3([H])[C@]([H])(CC[C@@]4(C)[C@@]3([H])CC[C@]4([H])[C@H](C)[C@@H](O)[C@H](O)[C@@H](C)C(C)C)[C@@]1(C)CCC(=O)C2.NC(=O)C1=CC=C[N+]([C@@H]2O[C@H](COP(=O)([O-])OP(=O)([O-])OC[C@H]3O[C@@H](N4C=NC5=C4N=CN=C5N)[C@H](OP(=O)([O-])[O-])[C@@H]3O)[C@@H](O)[C@H]2O)=C1>>[H][C@@]12CC/C3=C/C(=O)CC[C@]3(C)[C@@]1([H])CC[C@@]1(C)[C@@]2([H])CC[C@]1([H])[C@H](C)[C@@H](O)[C@H](O)[C@@H](C)C(C)C.NC(=O)C1=CN([C@@H]2O[C@H](COP(=O)([O-])OP(=O)([O-])OC[C@H]3O[C@@H](N4C=NC5=C4N=CN=C5N)[C@H](OP(=O)([O-])[O-])[C@@H]3O)[C@@H](O)[C@H]2O)C=CC1.[H+]
Status: approved, chemically balanced.
Gene Ontology function: GO:0047751 3-oxo-5-alpha-steroid 4-dehydrogenase (NADP+) activity
Cross-references: MetaCyc RXN-11534
Specific form of: a 3-oxo-5alpha-steroid + NADP(+) = a 3-oxo-Delta(4)-steroid + NADPH + H(+) (RHEA:54384)

Enzymes curated in Swiss-Prot (1 proteins, 1 organisms):
- Arabidopsis thaliana (Mouse-ear cress): DET2, Steroid 5-alpha-reductase DET2 (Q38944; physiological direction left-to-right; experimental; PMID:22822057)

Literature: PMID:22822057
